miR-517 relationship with ARCN1 and USP1
Homo sapiens pathway, WikiPathways WP3596
Classified as: regulatory pathway

Schematic summarizing predicted miR-517a relationships with ARCN1 and USP1.

A genomewide miRNA mimic toxicity screen indicates common and selective vulnerabilities of epithelial ovarian cancer cells. miR-517a targets a common vulnerability, primarily via its target ARCN1.

Proteins on this pathway have targeted assays available via the Assay Portal.

How the pathway is wired (the order is not curated; it follows the arrows of the diagram):
1. hsa-miR-517a-3p -| ARCN1
2. hsa-miR-517a-3p -| USP1
3. ARCN1 -> Cell viability
4. USP1 -> (ID1, ID2)
5. (ID1, ID2) -| p21 (CDKN1A)
6. p21 (CDKN1A) -| Cell cycle progression

Members (6): hsa-miR-517a-3p, CDKN1A, ID1, USP1, ARCN1, ID2

References:
- Shields BB et al. (2015) A genome-scale screen reveals context-dependent ovarian cancer sensitivity to miRNA overexpression. Mol Syst Biol. PMID 26655797